Automatic matches of the figure's words to Homo sapiens gene names (unchecked): LY6K, PAX3, GC

Caption: Schematic diagram of the mechanisms by which AP-1 transcription factor regulates LY6K expression, which activates the ERK signaling pathway to mediate cell invasive motility and metastasis in human breast cancer cells. Both substituting SNP242 G for C (G→C), which creates the PAX3 binding sites and methylation at the CpG site are closely localized on AP-1 binding site and reduce AP-1 binding affinity by interfering with AP-1 binding, which decreases LY6K gene expression (dotted arrow).
Paper: The Regulatory Mechanism of the LY6K Gene Expression in Human Breast Cancer Cells. Hyun Kyung Kong, et al. J Biol Chem. 2012 Nov 9;287(46):38889-38900. PMC3493930, F8
Pathway figure: Mechanisms by which AP-1 transcription factor regulates LY6K expression, which activates the ERK signaling pathway to mediate cell invasive motility and metastasis in human breast cancer cells
